EC 2.3.1.310: benzoylsuccinyl-CoA thiolase (BRENDA)
KEGG pathways: Microbial metabolism in diverse environments
MetaCyc pathways: toluene degradation to benzoyl-CoA (anaerobic)

Weidenweber, S.; Schuehle, K.; Lippert, M.L.; Mock, J.; Seubert, A.; Demmer, U.; Ermler, U.; Heider, J. Finis tolueni a new type of thiolase with an integrated Zn-finger subunit catalyzes the final step of anaerobic toluene metabolism (2022), FEBS J., FEHLT, 0000 .
Organisms: Geobacter metallireducens, Geobacter metallireducens ATCC 53774
Protein: bbsA (Q39VG2), bbsB (Q39VG1) (Q39VG2: bbsA, Q39VG1: bbsB) [Geobacter metallireducens, Geobacter metallireducens ATCC 53774]
Natural substrates and products: (S)-2-benzoylsuccinyl-CoA + CoA <=> benzoyl-CoA + succinyl-CoA (the enzyme catalyzes the final step of anaerobic toluene metabolism) [Geobacter metallireducens, Geobacter metallireducens ATCC 53774]
Substrates and products: (S)-2-benzoylsuccinyl-CoA + CoA <=> benzoyl-CoA + succinyl-CoA (thioester-dependent Claisen-type mechanism) [Geobacter metallireducens, Geobacter metallireducens ATCC 53774]; benzoyl-CoA + succinyl-CoA <=> (S)-2-benzoylsuccinyl-CoA + CoA [Geobacter metallireducens, Geobacter metallireducens ATCC 53774]
KM: 0.114 mM for benzoyl-CoA (calculated, kinetic model: ternary complex mechanism, pH and temperature not specified in the publication) [Geobacter metallireducens]; 0.31 mM for succinyl-CoA (calculated, kinetic model: ternary complex mechanism, pH and temperature not specified in the publication) [Geobacter metallireducens]
Function: metabolism (the enzyme catalyzes the final step of anaerobic toluene metabolism) [Geobacter metallireducens]
Molecular weight: 31000 Da (BbsA, gel filtration) [Geobacter metallireducens]; 91000 Da (BbsB, gel filtration) [Geobacter metallireducens]; 125000 Da (holoenzyme, gel filtration) [Geobacter metallireducens]
Crystal structure: structure of BbsAB with and without bound CoA at is determined at 1.7 A and 2.0 A resolution [Geobacter metallireducens]
Cloning: expression in Pseudomonas stutzeri [Geobacter metallireducens]
Purification: the BbsAB complex is purified in one step via strep-tag affinity chromatography without apparent splitting up into the respective subunits, yielding 50-60 mg pure protein per 10 g wet cell mass, further purified by size exclusion chromatography [Geobacter metallireducens]
Names used: (S)-2-benzoylsuccinyl-CoA thiolase [Geobacter metallireducens]; bbsAB [Geobacter metallireducens]

Leuthner, B.; Heider, J. Anaerobic toluene catabolism of Thauera aromatica The bbs operon codes for enzymes of beta-oxidation of the intermediate benzylsuccinate (2000), J. Bacteriol., 182, 272-277 .
Organisms: Thauera aromatica, Thauera aromatica DSM 6984
Protein: bbsA (Q9KJF4), bbsB (Q9KJF3) (Q9KJF4: bbsA, Q9KJF3: bbsB) [Thauera aromatica, Thauera aromatica DSM 6984]
Natural substrates and products: (S)-2-benzoylsuccinyl-CoA + CoA <=> benzoyl-CoA + succinyl-CoA [Thauera aromatica, Thauera aromatica DSM 6984]
Function: metabolism (the enzyme catalyzes the final step of anaerobic toluene metabolism) [Thauera aromatica]